Caption: Possible mechanisms by which chitosan improves acute wound healing in rats. The left panel illustrates the anti-inflammatory pathway, showing how chitosan reduces inflammation in the wound tissues. The right panel depicts the proposed mechanism by which chitosan enhances angiogenesis leading to improved wound healing
Paper: Chitosan Nanofibrous Dressing Increased Angiogenesis and Anti-inflammatory Response in an Acute Wound Model in Rats: A Comparative Study. Yury Salkovskiy, et al. Ann Biomed Eng. 2025 Oct 8;53(12). PMC12686052, F11
Pathway figure: Possible mechanisms by which chitosan improves acute wound healing in rats
